medermycin
Homo sapiens, Comparative Toxicogenomics Database, MeSH C013104

Interactions in context:
- medermycin binds to and results in decreased activity of AKT1 protein (PMID 19309081)
